MEP1B: pathway-derived functional interactions
Reactome functional interaction network. Organism: Homo sapiens.

MEP1B acts on [activation] CDH1, CTNNA1, CTNNB1, CTNND1, JUP.